ribose-phosphate diphosphokinase
Rhea reaction RHEA:15609

Enzyme classification: EC 2.7.6.1, ribose-phosphate diphosphokinase
Equation: D-ribose 5-phosphate + ATP = 5-phospho-alpha-D-ribose 1-diphosphate + AMP + H(+)
Left side:
- D-ribose 5-phosphate [D-ribofuranose 5-phosphate(2−)]: CHEBI:78346; formula C5H9O8P, charge -2; SMILES O=P([O-])([O-])OC[C@H]1OC(O)[C@H](O)[C@@H]1O
- ATP [ATP(4−)]: CHEBI:30616; formula C10H12N5O13P3, charge -4; SMILES Nc1ncnc2c1ncn2[C@@H]1O[C@H](COP(=O)([O-])OP(=O)([O-])OP(=O)([O-])[O-])[C@@H](O)[C@H]1O
Right side:
- 5-phospho-alpha-D-ribose 1-diphosphate [5-O-phosphonato-α-D-ribofuranosyl diphosphate(5−)]: CHEBI:58017; formula C5H8O14P3, charge -5; SMILES O=P([O-])([O-])OC[C@H]1O[C@H](OP(=O)([O-])OP(=O)([O-])[O-])[C@H](O)[C@@H]1O
- AMP [adenosine 5'-monophosphate(2−)]: CHEBI:456215; formula C10H12N5O7P, charge -2; SMILES Nc1ncnc2c1ncn2[C@@H]1O[C@H](COP(=O)([O-])[O-])[C@@H](O)[C@H]1O
- H(+) [hydron]: CHEBI:15378; formula H, charge 1; SMILES [H+]
Reaction SMILES (left to right): O=P([O-])([O-])OC[C@H]1OC(O)[C@H](O)[C@@H]1O.NC1=NC=NC2=C1N=CN2[C@@H]1O[C@H](COP(=O)([O-])OP(=O)([O-])OP(=O)([O-])[O-])[C@@H](O)[C@H]1O>>O=P([O-])([O-])OC[C@H]1O[C@H](OP(=O)([O-])OP(=O)([O-])[O-])[C@H](O)[C@@H]1O.NC1=NC=NC2=C1N=CN2[C@@H]1O[C@H](COP(=O)([O-])[O-])[C@@H](O)[C@H]1O.[H+]
Status: approved, chemically balanced.
Gene Ontology function: GO:0004749 ribose phosphate diphosphokinase activity
Cross-references: Reactome R-HSA-73580.5; EcoCyc PRPPSYN-RXN; MetaCyc PRPPSYN-RXN; KEGG R01049
Comment: Review (2016): PMID:28031352

Enzymes curated in Swiss-Prot (204 proteins, 162 organisms):
- Bacillus subtilis (strain 168): prs, Ribose-phosphate pyrophosphokinase (P14193; experimental; PMID:16008562, PMID:2169413)
- Escherichia coli (strain K12): prs, Ribose-phosphate pyrophosphokinase (P0A717; experimental; PMID:2542328, PMID:3009477, PMID:6290219, PMID:8679571, PMID:10954724, PMID:7657655, PMID:9125530)
- Homo sapiens (Human): PRPS2, Ribose-phosphate pyrophosphokinase 2 (P11908; physiological direction left-to-right; experimental; PMID:37248548, PMID:40295500, PMID:8387514); PRPS1L1, Ribose-phosphate pyrophosphokinase 3 (P21108; physiological direction left-to-right; by similarity); PRPS1, Ribose-phosphate pyrophosphokinase 1 (P60891; physiological direction left-to-right; experimental; PMID:16939420, PMID:17701900, PMID:7593598)
- Methanocaldococcus jannaschii (strain ATCC 43067 / DSM 2661 / JAL-1 / JCM 10045 / NBRC 100440) (Methanococcus jannaschii): prs, Ribose-phosphate pyrophosphokinase (Q58761; experimental; PMID:16288921)
- Mycobacterium tuberculosis (strain ATCC 25618 / H37Rv): prs, Ribose-phosphate pyrophosphokinase (P9WKE3; experimental; PMID:21045009, PMID:21085589, PMID:22745722)
- Saccharomyces cerevisiae (strain ATCC 204508 / S288c) (Baker's yeast): PRS1, Ribose-phosphate pyrophosphokinase 1 (P32895; experimental; PMID:10212224, PMID:15280369, PMID:9108276); PRS4, Ribose-phosphate pyrophosphokinase 4 (P38063; experimental; PMID:10212224, PMID:15280369); PRS2, Ribose-phosphate pyrophosphokinase 2 (P38620; experimental; PMID:10212224, PMID:15280369); PRS3, Ribose-phosphate pyrophosphokinase 3 (P38689; experimental; PMID:10212224, PMID:15280369); PRS5, Ribose-phosphate pyrophosphokinase 5 (Q12265; experimental; PMID:10212224, PMID:15280369, PMID:9829955)
- Thermococcus kodakarensis (strain ATCC BAA-918 / JCM 12380 / KOD1) (Pyrococcus kodakaraensis (strain KOD1)): prs, Ribose-phosphate pyrophosphokinase (O52958; experimental)
- Aeropyrum pernix (strain ATCC 700893 / DSM 11879 / JCM 9820 / NBRC 100138 / K1): prs, Ribose-phosphate pyrophosphokinase (Q9YAW0; by sequence model)
- Agrobacterium fabrum (strain C58 / ATCC 33970) (Agrobacterium tumefaciens (strain C58)): prs, Ribose-phosphate pyrophosphokinase (Q8UDA9; by sequence model)
- Aquifex aeolicus (strain VF5): prs, Ribose-phosphate pyrophosphokinase (O67556; by sequence model)
- Arabidopsis thaliana (Mouse-ear cress): PRS5, Ribose-phosphate pyrophosphokinase 5, chloroplastic (O64888); PRS1, Ribose-phosphate pyrophosphokinase 1, chloroplastic (Q42581); PRS2, Ribose-phosphate pyrophosphokinase 2, chloroplastic (Q42583); PRS4, Ribose-phosphate pyrophosphokinase 4 (Q680A5); PRS3, Ribose-phosphate pyrophosphokinase 3, chloroplastic (Q93Z66)
- Archaeoglobus fulgidus (strain ATCC 49558 / DSM 4304 / JCM 9628 / NBRC 100126 / VC-16): prs2, Ribose-phosphate pyrophosphokinase 2 (O28853; by sequence model); prs1, Ribose-phosphate pyrophosphokinase 1 (O29666; by sequence model)
- Bacillus anthracis: prs, Ribose-phosphate pyrophosphokinase (Q81VZ0; by sequence model)
- Bacillus caldolyticus: prs, Ribose-phosphate pyrophosphokinase (P42816; by sequence model)
- Bacillus cereus (strain ATCC 14579 / DSM 31 / CCUG 7414 / JCM 2152 / NBRC 15305 / NCIMB 9373 / NCTC 2599 / NRRL B-3711): prs, Ribose-phosphate pyrophosphokinase (Q81J97; by sequence model)
- Baumannia cicadellinicola subsp. Homalodisca coagulata: prs, Ribose-phosphate pyrophosphokinase (Q1LTH2; by sequence model)
- Bifidobacterium longum (strain NCC 2705): prs, Ribose-phosphate pyrophosphokinase (Q8G5P2; by sequence model)
- Blochmanniella floridana: prs, Ribose-phosphate pyrophosphokinase (Q7VR76; by sequence model)
- Bordetella bronchiseptica (strain ATCC BAA-588 / NCTC 13252 / RB50) (Alcaligenes bronchisepticus): prs, Ribose-phosphate pyrophosphokinase (Q7WNY4; by sequence model)
- Bordetella parapertussis (strain 12822 / ATCC BAA-587 / NCTC 13253): prs, Ribose-phosphate pyrophosphokinase (Q7W181; by sequence model)
- Bordetella pertussis (strain Tohama I / ATCC BAA-589 / NCTC 13251): prs, Ribose-phosphate pyrophosphokinase (Q7VUH1; by sequence model)
- Bos taurus (Bovine): PRPS1, Ribose-phosphate pyrophosphokinase 1 (Q2HJ58; physiological direction left-to-right; by similarity)
- Bradyrhizobium diazoefficiens (strain JCM 10833 / BCRC 13528 / IAM 13628 / NBRC 14792 / USDA 110): prs, Ribose-phosphate pyrophosphokinase (Q89DJ1; by sequence model)
- Brucella melitensis biotype 1 (strain ATCC 23456 / CCUG 17765 / NCTC 10094 / 16M): prs, Ribose-phosphate pyrophosphokinase (Q8YIG1; by sequence model)
- Brucella suis biovar 1 (strain 1330): prs, Ribose-phosphate pyrophosphokinase (Q8FZF0; by sequence model)
- Buchnera aphidicola subsp. Acyrthosiphon pisum (strain APS) (Acyrthosiphon pisum symbiotic bacterium): prs, Ribose-phosphate pyrophosphokinase (P57266; by sequence model)
- Buchnera aphidicola subsp. Baizongia pistaciae (strain Bp): prs, Ribose-phosphate pyrophosphokinase (P59512; by sequence model)
- Buchnera aphidicola subsp. Schizaphis graminum (strain Sg): prs, Ribose-phosphate pyrophosphokinase (Q8K9X2; by sequence model)
- Burkholderia pseudomallei (strain K96243): prs, Ribose-phosphate pyrophosphokinase (Q63XL8; by sequence model)
- Caldanaerobacter subterraneus subsp. tengcongensis (strain DSM 15242 / JCM 11007 / NBRC 100824 / MB4) (Thermoanaerobacter tengcongensis): prs, Ribose-phosphate pyrophosphokinase (Q8R753; by sequence model)
- Campylobacter jejuni subsp. jejuni serotype O:2 (strain ATCC 700819 / NCTC 11168): prs, Ribose-phosphate pyrophosphokinase (Q9PP15; by sequence model)
- Candida albicans (Yeast): PRS1, Ribose-phosphate pyrophosphokinase 1 (P46585)
- Caulobacter vibrioides (strain ATCC 19089 / CIP 103742 / CB 15) (Caulobacter crescentus): prs, Ribose-phosphate pyrophosphokinase (Q9AAV6; by sequence model)
- Caulobacter vibrioides (strain NA1000 / CB15N) (Caulobacter crescentus): prs, Ribose-phosphate pyrophosphokinase (B8GZV1; by sequence model)
- Cereibacter sphaeroides (strain KD131 / KCTC 12085) (Rhodobacter sphaeroides): prs, Ribose-phosphate pyrophosphokinase (B9KPJ0; by sequence model)
- Chlorobaculum tepidum (strain ATCC 49652 / DSM 12025 / NBRC 103806 / TLS) (Chlorobium tepidum): prs, Ribose-phosphate pyrophosphokinase (Q8KCQ2; by sequence model)
- Chromobacterium violaceum (strain ATCC 12472 / DSM 30191 / JCM 1249 / CCUG 213 / NBRC 12614 / NCIMB 9131 / NCTC 9757 / MK): prs, Ribose-phosphate pyrophosphokinase (Q7NQS9; by sequence model)
- Clostridium acetobutylicum (strain ATCC 824 / DSM 792 / JCM 1419 / IAM 19013 / LMG 5710 / NBRC 13948 / NRRL B-527 / VKM B-1787 / 2291 / W): prs, Ribose-phosphate pyrophosphokinase (Q97E93; by sequence model)
- Clostridium perfringens (strain 13 / Type A): prs, Ribose-phosphate pyrophosphokinase (Q8XHJ4; by sequence model)
- Clostridium tetani (strain Massachusetts / E88): prs, Ribose-phosphate pyrophosphokinase (Q899I8; by sequence model)
- Corynebacterium ammoniagenes (Brevibacterium ammoniagenes): prs, Ribose-phosphate pyrophosphokinase (O33924; by sequence model)
- Corynebacterium efficiens (strain DSM 44549 / YS-314 / AJ 12310 / JCM 11189 / NBRC 100395): prs, Ribose-phosphate pyrophosphokinase (Q8FQV2; by sequence model)
- Corynebacterium glutamicum (strain ATCC 13032 / DSM 20300 / JCM 1318 / BCRC 11384 / CCUG 27702 / LMG 3730 / NBRC 12168 / NCIMB 10025 / NRRL B-2784 / 534): prs, Ribose-phosphate pyrophosphokinase (Q8NRU9; by sequence model)
- Coxiella burnetii (strain RSA 493 / Nine Mile phase I): prs, Ribose-phosphate pyrophosphokinase (Q83AQ1; by sequence model)
- Deinococcus radiodurans (strain ATCC 13939 / DSM 20539 / JCM 16871 / CCUG 27074 / LMG 4051 / NBRC 15346 / NCIMB 9279 / VKM B-1422 / R1): prs, Ribose-phosphate pyrophosphokinase (Q9RUD2; by sequence model)
- Desulfotalea psychrophila (strain LSv54 / DSM 12343): prs, Ribose-phosphate pyrophosphokinase (Q6AJL7; by sequence model)
- Dictyostelium discoideum (Social amoeba): prsA, Ribose-phosphate pyrophosphokinase A (Q54PA9); prsC, Ribose-phosphate pyrophosphokinase C (Q54QU9); prsB, Ribose-phosphate pyrophosphokinase B (Q75JN8)
- Enterococcus faecalis (strain ATCC 700802 / V583): prs2, Ribose-phosphate pyrophosphokinase 2 (Q82ZA5; by sequence model); prs1, Putative ribose-phosphate pyrophosphokinase 1 (Q832Z5; by sequence model)
- Escherichia coli O157:H7: prs, Ribose-phosphate pyrophosphokinase (P0A719; by sequence model)
- Escherichia coli O6:H1 (strain CFT073 / ATCC 700928 / UPEC): prs, Ribose-phosphate pyrophosphokinase (P0A718; by sequence model)
- Fusobacterium nucleatum subsp. nucleatum (strain ATCC 25586 / DSM 15643 / BCRC 10681 / CIP 101130 / JCM 8532 / KCTC 2640 / LMG 13131 / VPI 4355): prs, Ribose-phosphate pyrophosphokinase (Q8RHM2; by sequence model)
- Gallus gallus (Chicken): PRPS2, Ribose-phosphate pyrophosphokinase 2 (Q5ZI49; physiological direction left-to-right; by similarity)
- Gloeobacter violaceus (strain ATCC 29082 / PCC 7421): prs, Ribose-phosphate pyrophosphokinase (Q7NM67; by sequence model)
- Granulibacter bethesdensis (strain ATCC BAA-1260 / CGDNIH1): prs, Ribose-phosphate pyrophosphokinase (Q0BPP0; by sequence model)
- Haemophilus ducreyi (strain 35000HP / ATCC 700724): prs, Ribose-phosphate pyrophosphokinase (Q7VL55; by sequence model)
- Haemophilus influenzae (strain ATCC 51907 / DSM 11121 / KW20 / Rd): prs, Ribose-phosphate pyrophosphokinase (P44328; by sequence model)
- Halalkalibacterium halodurans (strain ATCC BAA-125 / DSM 18197 / FERM 7344 / JCM 9153 / C-125) (Bacillus halodurans): prs, Ribose-phosphate pyrophosphokinase (Q9KGJ5; by sequence model)
- Halobacterium salinarum (strain ATCC 29341 / DSM 671 / R1): prs, Ribose-phosphate pyrophosphokinase (B0R7B4; by sequence model)
- Halobacterium salinarum (strain ATCC 700922 / JCM 11081 / NRC-1) (Halobacterium halobium): prs, Ribose-phosphate pyrophosphokinase (Q9HN88; by sequence model)
- Helicobacter hepaticus (strain ATCC 51449 / 3B1): prs, Ribose-phosphate pyrophosphokinase (Q7VFY9; by sequence model)
- Helicobacter pylori (strain ATCC 700392 / 26695) (Campylobacter pylori): prs, Ribose-phosphate pyrophosphokinase (P56184; by sequence model)
- Helicobacter pylori (strain J99 / ATCC 700824) (Campylobacter pylori J99): prs, Ribose-phosphate pyrophosphokinase (Q9ZLA1; by sequence model)
- Hyphomonas neptunium (strain ATCC 15444): prs, Ribose-phosphate pyrophosphokinase (Q0C5A1; by sequence model)
- Lactiplantibacillus plantarum (strain ATCC BAA-793 / NCIMB 8826 / WCFS1) (Lactobacillus plantarum): prs2, Putative ribose-phosphate pyrophosphokinase 2 (Q88VA5; by sequence model); prs1, Ribose-phosphate pyrophosphokinase 1 (Q88Z84; by sequence model)
- Lactococcus lactis subsp. lactis (strain IL1403) (Streptococcus lactis): prs2, Putative ribose-phosphate pyrophosphokinase 2 (Q9CEI4; by sequence model); prs1, Ribose-phosphate pyrophosphokinase 1 (Q9CHB8; by sequence model)
- Leptospira interrogans serogroup Icterohaemorrhagiae serovar Lai (strain 56601): prs, Ribose-phosphate pyrophosphokinase (Q8EZN0; by sequence model)
- Leptospira interrogans serogroup Icterohaemorrhagiae serovar copenhageni (strain Fiocruz L1-130): prs, Ribose-phosphate pyrophosphokinase (Q72V73; by sequence model)
- Listeria innocua serovar 6a (strain ATCC BAA-680 / CLIP 11262): prs2, Putative ribose-phosphate pyrophosphokinase 2 (Q92EF1; by sequence model); prs1, Ribose-phosphate pyrophosphokinase 1 (Q92F68; by sequence model)
- Listeria ivanovii: prs, Ribose-phosphate pyrophosphokinase (Q83YI7; by sequence model)
- Listeria monocytogenes serotype 4b (strain F2365): prs2, Putative ribose-phosphate pyrophosphokinase 2 (Q723E1; by sequence model); prs1, Ribose-phosphate pyrophosphokinase 1 (Q724L4; by sequence model)
- Listeria monocytogenes serovar 1/2a (strain ATCC BAA-679 / EGD-e): prs1, Ribose-phosphate pyrophosphokinase 1 (Q48793; by sequence model); prs2, Putative ribose-phosphate pyrophosphokinase 2 (Q8Y9L8; by sequence model)
- Listeria welshimeri: prs, Ribose-phosphate pyrophosphokinase (Q83TK1; by sequence model)
- Macaca fascicularis (Crab-eating macaque) (Cynomolgus monkey): PRPS2, Ribose-phosphate pyrophosphokinase 2 (Q4R4R7; physiological direction left-to-right; by similarity); PRPS1, Ribose-phosphate pyrophosphokinase 1 (Q4R4U3; physiological direction left-to-right; by similarity)
- Maricaulis maris (strain MCS10) (Caulobacter maris): prs, Ribose-phosphate pyrophosphokinase (Q0ARN5; by sequence model)
- Marinomonas sp. (strain MWYL1): prs, Ribose-phosphate pyrophosphokinase (A6W1C7; by sequence model)
- Mesorhizobium japonicum (strain LMG 29417 / CECT 9101 / MAFF 303099) (Mesorhizobium loti (strain MAFF 303099)): prs, Ribose-phosphate pyrophosphokinase (Q98HW3; by sequence model)
- Methanobrevibacter smithii (strain ATCC 35061 / DSM 861 / OCM 144 / PS): prs, Ribose-phosphate pyrophosphokinase (A5UNK4; by sequence model)
- Methanopyrus kandleri (strain AV19 / DSM 6324 / JCM 9639 / NBRC 100938): prs, Ribose-phosphate pyrophosphokinase (Q8TUT6; by sequence model)
- Methanosarcina acetivorans (strain ATCC 35395 / DSM 2834 / JCM 12185 / C2A): prs, Ribose-phosphate pyrophosphokinase (Q8TRK8; by sequence model)
- Methanosarcina mazei (strain ATCC BAA-159 / DSM 3647 / Goe1 / Go1 / JCM 11833 / OCM 88) (Methanosarcina frisia): prs, Ribose-phosphate pyrophosphokinase (Q8PUX3; by sequence model)
- Methanothermobacter thermautotrophicus (strain ATCC 29096 / DSM 1053 / JCM 10044 / NBRC 100330 / Delta H) (Methanobacterium thermoautotrophicum): prs, Ribose-phosphate pyrophosphokinase (O26877; by sequence model)
- Mus musculus (Mouse): Prps2, Ribose-phosphate pyrophosphokinase 2 (Q9CS42; physiological direction left-to-right; by similarity); Prps1, Ribose-phosphate pyrophosphokinase 1 (Q9D7G0; physiological direction left-to-right; by similarity)
- Mycobacterium bovis (strain ATCC BAA-935 / AF2122/97): prs, Ribose-phosphate pyrophosphokinase (P65233; by sequence model)
- Mycobacterium leprae (strain TN): prs, Ribose-phosphate pyrophosphokinase (Q9CD45; by sequence model)
- Mycobacterium tuberculosis (strain CDC 1551 / Oshkosh): prs, Ribose-phosphate pyrophosphokinase (P9WKE2; by sequence model)
- Mycoplasmoides genitalium (strain ATCC 33530 / DSM 19775 / NCTC 10195 / G37) (Mycoplasma genitalium): prs, Ribose-phosphate pyrophosphokinase (P47304; by sequence model)
- Mycoplasmoides pneumoniae (strain ATCC 29342 / M129 / Subtype 1) (Mycoplasma pneumoniae): prs, Ribose-phosphate pyrophosphokinase (P75044; by sequence model)
- Mycoplasmopsis pulmonis (strain UAB CTIP) (Mycoplasma pulmonis): prs, Ribose-phosphate pyrophosphokinase (Q98R83; by sequence model)
- Neisseria meningitidis serogroup A / serotype 4A (strain DSM 15465 / Z2491): prs, Ribose-phosphate pyrophosphokinase (P65234; by sequence model)
- Neisseria meningitidis serogroup B (strain ATCC BAA-335 / MC58): prs, Ribose-phosphate pyrophosphokinase (P65235; by sequence model)
- Nitrosomonas europaea (strain ATCC 19718 / CIP 103999 / KCTC 2705 / NBRC 14298): prs, Ribose-phosphate pyrophosphokinase (Q82TQ4; by sequence model)
- Nostoc sp. (strain PCC 7120 / SAG 25.82 / UTEX 2576): prs, Ribose-phosphate pyrophosphokinase (Q8YN97; by sequence model)
- Oceanobacillus iheyensis (strain DSM 14371 / CIP 107618 / JCM 11309 / KCTC 3954 / HTE831): prs, Ribose-phosphate pyrophosphokinase (Q8EU34; by sequence model)
- Oryza sativa subsp. japonica (Rice): Os06g0617800, Ribose-phosphate pyrophosphokinase 2, chloroplastic (Q69XQ6); Os02g0127700, Ribose-phosphate pyrophosphokinase 1, chloroplastic (Q6Z2L5); Os02g0714600, Ribose-phosphate pyrophosphokinase 4 (Q6ZFT5); Os01g0723600, Ribose-phosphate pyrophosphokinase 3, chloroplastic (Q8S2E5)
- Parasynechococcus marenigrum (strain WH8102): prs, Ribose-phosphate pyrophosphokinase (Q7U7L5; by sequence model)
- Pasteurella multocida (strain Pm70): prs, Ribose-phosphate pyrophosphokinase (Q9CP22; by sequence model)
- Photorhabdus laumondii subsp. laumondii (strain DSM 15139 / CIP 105565 / TT01) (Photorhabdus luminescens subsp. laumondii): prs, Ribose-phosphate pyrophosphokinase (Q7N590; by sequence model)
- Pongo abelii (Sumatran orangutan) (Pongo pygmaeus abelii): PRPS2, Ribose-phosphate pyrophosphokinase 2 (Q5R8F8; physiological direction left-to-right; by similarity); PRPS1, Ribose-phosphate pyrophosphokinase 1 (Q5RFJ7; physiological direction left-to-right; by similarity)
- Porphyromonas gingivalis (strain ATCC BAA-308 / W83): prs, Ribose-phosphate pyrophosphokinase (Q7MT83; by sequence model)
- Prochlorococcus marinus (strain MIT 9313): prs, Ribose-phosphate pyrophosphokinase (Q7V6S2; by sequence model)
- Prochlorococcus marinus (strain SARG / CCMP1375 / SS120): prs, Ribose-phosphate pyrophosphokinase (Q7VBH4; by sequence model)
- Prochlorococcus marinus subsp. pastoris (strain CCMP1986 / NIES-2087 / MED4): prs, Ribose-phosphate pyrophosphokinase (Q7V111; by sequence model)
- Pseudomonas aeruginosa (strain ATCC 15692 / DSM 22644 / CIP 104116 / JCM 14847 / LMG 12228 / 1C / PRS 101 / PAO1): prs, Ribose-phosphate pyrophosphokinase (Q9HVC5; by sequence model)
- Pseudomonas putida (strain ATCC 47054 / DSM 6125 / CFBP 8728 / NCIMB 11950 / KT2440): prs, Ribose-phosphate pyrophosphokinase (Q88PX6; by sequence model)
- Pseudomonas syringae pv. tomato (strain ATCC BAA-871 / DC3000): prs, Ribose-phosphate pyrophosphokinase (Q888C6; by sequence model)
- Pyrobaculum aerophilum (strain ATCC 51768 / DSM 7523 / JCM 9630 / CIP 104966 / NBRC 100827 / IM2): prs, Ribose-phosphate pyrophosphokinase (Q8ZU24; by sequence model)
- Pyrococcus abyssi (strain GE5 / Orsay): prs, Ribose-phosphate pyrophosphokinase (Q9UY08; by sequence model)
- Pyrococcus furiosus (strain ATCC 43587 / DSM 3638 / JCM 8422 / Vc1): prs, Ribose-phosphate pyrophosphokinase (Q8U458; by sequence model)
- Pyrococcus horikoshii (strain ATCC 700860 / DSM 12428 / JCM 9974 / NBRC 100139 / OT-3): prs, Ribose-phosphate pyrophosphokinase (O59586; by sequence model)
- Ralstonia nicotianae (strain ATCC BAA-1114 / GMI1000) (Ralstonia solanacearum): prs, Ribose-phosphate pyrophosphokinase (Q8Y2E1; by sequence model)
- Rattus norvegicus (Rat): Prps2, Ribose-phosphate pyrophosphokinase 2 (P09330; physiological direction left-to-right; by similarity); Prps1, Ribose-phosphate pyrophosphokinase 1 (P60892; physiological direction left-to-right; by similarity)
- Rhizobium meliloti (strain 1021) (Ensifer meliloti) (Sinorhizobium meliloti): prs, Ribose-phosphate pyrophosphokinase (Q92N73; by sequence model)
- Rhodopirellula baltica (strain DSM 10527 / NCIMB 13988 / SH1): prs, Ribose-phosphate pyrophosphokinase (Q7UPM4; by sequence model)
- Saccharolobus solfataricus (strain ATCC 35092 / DSM 1617 / JCM 11322 / P2) (Sulfolobus solfataricus): prs, Ribose-phosphate pyrophosphokinase (Q97Z86; by sequence model)
- Salmonella typhi: prs, Ribose-phosphate pyrophosphokinase (P0A1V7; by sequence model)
- Salmonella typhimurium (strain LT2 / SGSC1412 / ATCC 700720): prs, Ribose-phosphate pyrophosphokinase (P0A1V6; curator inference; PMID:4306285, PMID:4324215, PMID:4346344, PMID:6277896)
- Schizosaccharomyces pombe (strain 972 / ATCC 24843) (Fission yeast): SPCC1620.06c, Ribose-phosphate pyrophosphokinase 2 (O94413; by similarity); SPAC4A8.14, Ribose-phosphate pyrophosphokinase 1 (P41831); SPBC3D6.06c, Ribose-phosphate pyrophosphokinase 5 (P87171; by similarity)
- Shewanella oneidensis (strain ATCC 700550 / JCM 31522 / CIP 106686 / LMG 19005 / NCIMB 14063 / MR-1): prs, Ribose-phosphate pyrophosphokinase (Q8EAQ9; by sequence model)
- Spinacia oleracea (Spinach): PRS1, Ribose-phosphate pyrophosphokinase 1 (Q9XG98); PRS2, Ribose-phosphate pyrophosphokinase 2, chloroplastic (Q9XG99); PRS3, Ribose-phosphate pyrophosphokinase 3, mitochondrial (Q9XGA0); PRS4, Ribose-phosphate pyrophosphokinase 4 (Q9XGA1)
- Staphylococcus aureus (strain COL): prs, Ribose-phosphate pyrophosphokinase (Q5HIH5; by sequence model)
- Staphylococcus aureus (strain MRSA252): prs, Ribose-phosphate pyrophosphokinase (Q6GJH1; by sequence model)
- Staphylococcus aureus (strain MSSA476): prs, Ribose-phosphate pyrophosphokinase (Q6GBY8; by sequence model)
- Staphylococcus aureus (strain MW2): prs, Ribose-phosphate pyrophosphokinase (P65238; by sequence model)
- Staphylococcus aureus (strain Mu50 / ATCC 700699): prs, Ribose-phosphate pyrophosphokinase (P65236; by sequence model)
- Staphylococcus aureus (strain N315): prs, Ribose-phosphate pyrophosphokinase (P65237; by sequence model)
- Staphylococcus epidermidis (strain ATCC 12228 / FDA PCI 1200): prs, Ribose-phosphate pyrophosphokinase (Q8CQU7; by sequence model)
- Staphylococcus epidermidis (strain ATCC 35984 / DSM 28319 / BCRC 17069 / CCUG 31568 / BM 3577 / RP62A): prs, Ribose-phosphate pyrophosphokinase (Q5HRQ5; by sequence model)
- Staphylococcus haemolyticus (strain JCSC1435): prs, Ribose-phosphate pyrophosphokinase (Q4L3F7; by sequence model)
- Staphylococcus saprophyticus subsp. saprophyticus (strain ATCC 15305 / DSM 20229 / NCIMB 8711 / NCTC 7292 / S-41): prs, Ribose-phosphate pyrophosphokinase (Q49V09; by sequence model)
- Streptococcus agalactiae serotype III (strain NEM316): prs2, Putative ribose-phosphate pyrophosphokinase 2 (Q8E568; by sequence model); prs1, Ribose-phosphate pyrophosphokinase 1 (Q8E7X8; by sequence model)
- Streptococcus agalactiae serotype V (strain ATCC BAA-611 / 2603 V/R): prs2, Putative ribose-phosphate pyrophosphokinase 2 (Q8DZK4; by sequence model); prs1, Ribose-phosphate pyrophosphokinase 1 (Q8E2H0; by sequence model)
- Streptococcus mutans serotype c (strain ATCC 700610 / UA159): prs2, Putative ribose-phosphate pyrophosphokinase 2 (Q8DU94; by sequence model); prs1, Ribose-phosphate pyrophosphokinase 1 (Q8DWM2; by sequence model)
- Streptococcus pneumoniae (strain ATCC BAA-255 / R6): prs1, Ribose-phosphate pyrophosphokinase 1 (P65240; by sequence model); prs2, Putative ribose-phosphate pyrophosphokinase 2 (P65242; by sequence model)
- Streptococcus pneumoniae serotype 4 (strain ATCC BAA-334 / TIGR4): prs1, Ribose-phosphate pyrophosphokinase 1 (P65239; by sequence model); prs2, Putative ribose-phosphate pyrophosphokinase 2 (P65241; by sequence model)
- Streptococcus pyogenes serotype M1: prs1, Ribose-phosphate pyrophosphokinase 1 (P65243; by sequence model); prs2, Putative ribose-phosphate pyrophosphokinase 2 (Q99ZR0; by sequence model)
- Streptococcus pyogenes serotype M18 (strain MGAS8232): prs1, Ribose-phosphate pyrophosphokinase 1 (P65245; by sequence model); prs2, Putative ribose-phosphate pyrophosphokinase 2 (Q8P137; by sequence model)
- Streptococcus pyogenes serotype M3 (strain ATCC BAA-595 / MGAS315): prs1, Ribose-phosphate pyrophosphokinase 1 (P0DB98; by sequence model); prs2, Putative ribose-phosphate pyrophosphokinase 2 (P0DC00; by sequence model)
- Streptococcus pyogenes serotype M3 (strain SSI-1): prs1, Ribose-phosphate pyrophosphokinase 1 (P0DB99; by sequence model); prs2, Putative ribose-phosphate pyrophosphokinase 2 (P0DC01; by sequence model)
- Streptococcus pyogenes serotype M6 (strain ATCC BAA-946 / MGAS10394): prs2, Putative ribose-phosphate pyrophosphokinase 2 (Q5XC85; by sequence model); prs1, Ribose-phosphate pyrophosphokinase 1 (Q5XEL0; by sequence model)
- Streptomyces avermitilis (strain ATCC 31267 / DSM 46492 / JCM 5070 / NBRC 14893 / NCIMB 12804 / NRRL 8165 / MA-4680): prs, Ribose-phosphate pyrophosphokinase (Q82HE7; by sequence model)
- Streptomyces coelicolor (strain ATCC BAA-471 / A3(2) / M145): SCO0782, Putative ribose-phosphate pyrophosphokinase (Q9EWS0); prs, Ribose-phosphate pyrophosphokinase (Q9K3U0; by sequence model)
- Sulfolobus acidocaldarius (strain ATCC 33909 / DSM 639 / JCM 8929 / NBRC 15157 / NCIMB 11770): prs, Ribose-phosphate pyrophosphokinase (Q4J9A6; by sequence model)
- Sulfurisphaera tokodaii (strain DSM 16993 / JCM 10545 / NBRC 100140 / 7) (Sulfolobus tokodaii): prs, Ribose-phosphate pyrophosphokinase (Q973F3; by sequence model)
- Synechococcus elongatus (strain ATCC 33912 / PCC 7942 / FACHB-805) (Anacystis nidulans R2): prs, Ribose-phosphate pyrophosphokinase (Q59988; by sequence model)
- Synechocystis sp. (strain ATCC 27184 / PCC 6803 / Kazusa): prs, Ribose-phosphate pyrophosphokinase (Q55848; by sequence model)
- Thermoplasma acidophilum (strain ATCC 25905 / DSM 1728 / JCM 9062 / NBRC 15155 / AMRC-C165): prs, Ribose-phosphate pyrophosphokinase (Q9HLV6; by sequence model)
- Thermoplasma volcanium (strain ATCC 51530 / DSM 4299 / JCM 9571 / NBRC 15438 / GSS1): prs, Ribose-phosphate pyrophosphokinase (Q97CA5; by sequence model)
- Thermosipho africanus (strain TCF52B): prs, Ribose-phosphate pyrophosphokinase (B7IFM5; by sequence model)
- Thermotoga maritima (strain ATCC 43589 / DSM 3109 / JCM 10099 / NBRC 100826 / MSB8): prs, Ribose-phosphate pyrophosphokinase (Q9X1W3; by sequence model)
- Ureaplasma parvum serovar 3 (strain ATCC 700970): prs, Ribose-phosphate pyrophosphokinase (Q9PQV0; by sequence model)
- Vibrio cholerae serotype O1 (strain ATCC 39315 / El Tor Inaba N16961): prs, Ribose-phosphate pyrophosphokinase (Q9KQ22; by sequence model)
- Vibrio parahaemolyticus serotype O3:K6 (strain RIMD 2210633): prs, Ribose-phosphate pyrophosphokinase (Q87RN8; by sequence model)
- Vibrio vulnificus (strain CMCP6): prs, Ribose-phosphate pyrophosphokinase (Q8DFF5; by sequence model)
- Vibrio vulnificus (strain YJ016): prs, Ribose-phosphate pyrophosphokinase (Q7MMZ1; by sequence model)
- Wolinella succinogenes (strain ATCC 29543 / DSM 1740 / CCUG 13145 / JCM 31913 / LMG 7466 / NCTC 11488 / FDC 602W) (Vibrio succinogenes): prs, Ribose-phosphate pyrophosphokinase (Q7M8J0; by sequence model)
- Xanthomonas campestris pv. campestris (strain ATCC 33913 / DSM 3586 / NCPPB 528 / LMG 568 / P 25): prs, Ribose-phosphate pyrophosphokinase (Q8PC63; by sequence model)
- Xanthomonas citri pv. citri (strain 306): prs, Ribose-phosphate pyrophosphokinase (Q8PNU0; by sequence model)
- Xenopus laevis (African clawed frog): prps2, Ribose-phosphate pyrophosphokinase 2 (Q7ZXC9; physiological direction left-to-right; by similarity)
- Xenopus tropicalis (Western clawed frog) (Silurana tropicalis): prps2, Ribose-phosphate pyrophosphokinase 2 (Q5XGI0; physiological direction left-to-right; by similarity)
- Xylella fastidiosa (strain 9a5c): prs, Ribose-phosphate pyrophosphokinase (Q9PA76; by sequence model)
- Xylella fastidiosa (strain Temecula1 / ATCC 700964): prs, Ribose-phosphate pyrophosphokinase (Q87A22; by sequence model)
- Yersinia pestis: prs, Ribose-phosphate pyrophosphokinase (Q8ZEY2; by sequence model)

Literature: PMID:10212224, PMID:16288921, PMID:4306285, PMID:21085589, PMID:21045009, PMID:9125530, PMID:28031352, PMID:9108276, PMID:16008562, PMID:15280369, PMID:4324215, PMID:7657655, PMID:6277896, PMID:2169413, PMID:22745722
